Terpene biosynthetic pathways and their subcellular compartmentalization in plants
Multi-Substrate Terpene Synthases: Their Occurrence and Physiological Significance. Leila Pazouki, et al. Front Plant Sci. 2016;7:1019. PMC4940680, F1

Terpene biosynthetic pathways and their subcellular compartmentalization in plants. Thick arrows denote the classical understanding of terpenoid synthesis compartmentalization among cytosol and plastid (Bohlmann et al., ; Chen et al., ; Tholl and Lee, ), reflecting the circumstance that monoterpene and diterpene synthases harboring a chloroplast-targeting peptide are functionally active in plastids and sesquiterpene synthases lacking the target peptide are active in cytosol. However, recent findings of the capacity for multi-substrate use of several mono, sesqui-, and, diterpene synthases suggest that when substrate becomes available, several cytosolic “sesquiterpene” synthases could also operate as monoterpene synthases, and analogously, multi-substrate “monoterpene” and “diterpene” synthases could operate as sesquiterpene synthases in plastids (denoted by thin arrows). In addition, terpenoid synthesis can also potentially occur in mitochondria (Nagegowda, ; Tholl and Lee, ; Dong et al., ). For instance, targeting linalool/(E)-nerolidol synthase (FaNES1) from Fragaria ananassa (Table for protein specifics) to the mitochondria led to the production of (E)-nerolidol and homoterpene 4,8-dimethyl nona-1,3,7-triene (DMNT) in transgenic Arabidopsis thaliana plants (Kappers et al., ). DMADP, dimethylallyl diphosphate (C5); MEP pathway, 2-C-methyl-D-erythritol 4-phosphate/1-deoxy-D-xylulose 5-phosphate pathway; IDP, isopentenyl diphosphate (C5); FDP, farnesyl diphosphate (C15); GDP, geranyl diphosphate (C10); GGDP, geranylgeranyl diphosphate (C20); NDP, neryl diphosphate (C10).
